Operon: rpoZ-spoT-trmH-recG
Species: Escherichia coli K-12 MG1655
Database: RegulonDB 14.5
Location: 3822106-3827291, forward strand
Promoter sequences: the transcription start is the capital letter

Genes in order:
1. rpoZ (b3649): RNA polymerase subunit ω
2. spoT (b3650): bifunctional (p)ppGpp synthase/hydrolase SpoT
3. trmH (b3651): tRNA (Gm18) 2'-O-methyltransferase
4. recG (b3652): ATP-dependent DNA helicase RecG

Transcription units:
- recG; activated by DNA-binding transcriptional regulator CreB-phosphorylated. Weak evidence, PMID 11350954.
- rpoZ, spoT, trmH, recG, from promoter rpoZp (sigma70), start -29 from rpoZ, sequence atgacgctttaatcagcaaattgttggcagactgaacctgatttcagtatcatgcccagtCatttcttcacctgtggagct; repressed by DksA-ppGpp. Unrated evidence, PMID 1544582.
